MNXR108490: (S)-methylmalonate semialdehyde:oxygen oxidoreductase

Reaction: (S)-2-methyl-3-oxopropanoate (MNXM1105058) + O2 (MNXM735438) + H2O (WATER) = methylmalonate (MNXM1572) + H(+) (MNXM1) + H2O2 (MNXM732620)
Mass and charge balanced.
Compounds:
- (S)-2-methyl-3-oxopropanoate (MNXM1105058; chebi:62413), C4H5O3, charge -1, SMILES C[C@@H](C=O)C(=O)[O-]
- O2 (MNXM735438; chebi:15379), O2, charge 0, SMILES O=O
- H2O (WATER; mnx:WATER), H2O, charge 0, SMILES [H]O[H]
- methylmalonate (MNXM1572; chebi:17453), C4H4O4, charge -2, SMILES CC(C(=O)[O-])C(=O)[O-]
- H(+) (MNXM1; mnx:PROTON), H, charge 1, SMILES [H+]
- H2O2 (MNXM732620; chebi:16240), H2O2, charge 0, SMILES [H]OO[H]
EC numbers: 1.2.3.1 (aldehyde oxidase)

The same reaction in each source database:
- KEGG R03871 ((S)-methylmalonate semialdehyde:oxygen oxidoreductase): Methylmalonate + Hydrogen peroxide <=> (S)-Methylmalonate semialdehyde + Oxygen + H2O
- ModelSEED rxn39430 ((S)-Methylmalonate semialdehyde:oxygen oxidoreductase): H2O2 + H+ + Methylmalonate = H2O + O2 + (S)-Methylmalonate semialdehyde
